Source: MetaCyc pathway diagram

Processes:
1. galactitol [outer membrane-bounded periplasmic space] + an [HPr protein]-Nπ-phospho-L-histidine => galactitol 1-phosphate + an [HPr]-L-histidine
   catalysed by: galactitol-specific PTS enzyme II (GatB, GatC, GatA)
2. NAD+ + galactitol 1-phosphate <=> keto-D-tagatose 6-phosphate + H+ + NADH
   catalysed by: GatD
3. keto-D-tagatose 6-phosphate => D-tagatofuranose 6-phosphate
4. ATP + D-tagatofuranose 6-phosphate => ADP + H+ + D-tagatofuranose 1,6-bisphosphate
   catalysed by: PfkA; LacC (needs or is activated by Mg2+, K+, ammonium, Cs+, Rb+) (inhibited by Na+, Li+); PfkB
5. D-tagatofuranose 1,6-bisphosphate => D-glyceraldehyde 3-phosphate + DHAP
   catalysed by: D-tagatose-1,6-bisphosphate aldolase (KbaY, KbaZ); tagatose-1,6-bisphosphate aldolase 2 (GatZ, GatY); tagatose-1,6-bisphosphate aldolase 1 (Kba, KbaZ); LacD (inhibited by sodium tetrahydridoborate)

Pathway name: galactitol degradation

Identifier: GALACTITOLCAT-PWY
